D-alanine degradation in Pseudomonas syringae pv. syringae (strain B728a)

Class: Amino-acid degradation

Sub-pathway: NH(3) and pyruvate from D-alanine
Step 1 of 1: D-amino acid dehydrogenase, gene dadA (Psyr_0235), UniProt Q4ZZW4, EC 1.4.99.-
  a D-alpha-amino acid + A + H2O = a 2-oxocarboxylate + AH2 + NH4(+) [RHEA:18125]
  Cofactors: FAD
